RHEA:60868: a 5'-end (N(7)-methyl 5'-triphosphoguanosine)-adenosine in mRNA + H2O = a 5'-end phospho-adenosine in mRNA + N(7)-methyl-GDP + 2 H(+)

Left side:
- a 5'-end (N(7)-methyl 5'-triphosphoguanosine)-adenosine in mRNA: GENERIC:15682; reactive part a 5'-end (N(7)-methyl 5'-triphospho-guanosine)-adenosine residue (CHEBI:143974)
- H2O [water]: CHEBI:15377; formula H2O, charge 0; SMILES O
Right side:
- a 5'-end phospho-adenosine in mRNA: GENERIC:15686; reactive part a 5'-end phospho-adenosine residue (CHEBI:143978)
- N(7)-methyl-GDP [7-methylguanosine 5'-diphosphate(2−)]: CHEBI:63714; formula C11H15N5O11P2, charge -2; SMILES C[n+]1cn([C@@H]2O[C@H](COP(=O)([O-])OP(=O)([O-])[O-])[C@@H](O)[C@H]2O)c2nc(N)[nH]c(=O)c21
- 2 x H(+) [hydron]: CHEBI:15378; formula H, charge 1; SMILES [H+]
Reaction SMILES (left to right): *O[C@H]1[C@@H](O)[C@H](N2C=NC3=C2N=CN=C3N)O[C@@H]1COP(=O)([O-])OP(=O)([O-])OP(=O)([O-])OC[C@H]1O[C@@H](N2C=[N+](C)C3=C2N=C(N)NC3=O)[C@H](O)[C@@H]1O.[H]O[H]>>*O[C@H]1[C@@H](O)[C@H](N2C=NC3=C2N=CN=C3N)O[C@@H]1COP(=O)([O-])[O-].C[N+]1=CN([C@@H]2O[C@H](COP(=O)([O-])OP(=O)([O-])[O-])[C@@H](O)[C@H]2O)C2=C1C(=O)NC(N)=N2.[H+].[H+]
Status: approved, chemically balanced.
Gene Ontology function: GO:0140933 5'-(N(7)-methylguanosine 5'-triphospho)-[mRNA] hydrolase activity
Specific form of: a 5'-end (N(7)-methyl 5'-triphosphoguanosine)-(purine-ribonucleoside) in mRNA + H2O = a 5'-end phospho (purine-ribonucleoside) in mRNA + N(7)-methyl-GDP + 2 H(+) (RHEA:37371)

Literature: PMID:12554866, PMID:19210265, PMID:17567574, PMID:17881455, PMID:15053875, PMID:21070968, PMID:21337011, PMID:16199859, PMID:12486012, PMID:17283339, PMID:17158604, PMID:18820299
